Protein: CBX5 (chromobox 5)
Species: Homo sapiens
Database: PhosphoSitePlus regulatory sites
Protein type: Transcription, coactivator/corepressor
UniProt: P45973

Modified sites with a known effect (1):
- S92 phosphorylation: SESNKRKsNFSNSAD | process: cell cycle regulation; chromatin organization, altered | note: protect the cells against mitotic and chromosomal aberrations (regulates chromosomal stability) | PMID 31130069
